Bordbar2010_Macrophage_Metabolism (BioModels MODEL1011090001): Reactions with no subsystem (part 1 of 12)
Organism: Homo sapiens
1826 reactions.

- ATP C10H12N5O13P3 + H2O -> ADP C10H12N5O10P2 + H+ + Phosphate in the cytoplasm. DM_atp(c), no gene assigned.
- 1 3 Diaminopropane C3H12N2 + H2O + O2 -> Beta-Aminopropion aldehyde + Hydrogen peroxide + Ammonium in the cytoplasm. 1,3-Diaminopropane:oxygen oxidoreductase (deaminating), no gene assigned.
- Beta-Aminopropion aldehyde + H2O + NAD+ -> ala-B + 2 H+ + NADH in the cytoplasm. Beta-Aminopropion aldehyde NAD+ oxidoreductase, no gene assigned.
- 2 Hydroxybutyrate C4H7O3 + NAD+ <-> 2-Oxobutanoate + H+ + NADH in the cytoplasm. 2 HydroxybutyrateNAD oxidoreductase (EC 1.1.1.27), no gene assigned.
- 2-Oxobutanoate + CoA + NAD+ -> CO2 + NADH + Propanoyl-CoA in the cytoplasm. 2-Oxobutanoate dehydrogenase, cytosolic, no gene assigned.
- H2O + Oxaloacetate + Propanoyl-CoA -> 2-Methylcitrate + CoA + H+ in the cytoplasm. 2-methylcitrate synthase (EC 2.3.3.5), no gene assigned.
- 2 Oxoadipate C6H6O5 + CoA + NAD+ -> CO2 + Glutaryl-CoA mitochondria + NADH in the mitochondrion. 2-Oxoadipate:lipoamde 2-oxidoreductase(decarboxylating and acceptor-succinylating) (mitochondria) (EC 1.2.1.52, 1.2.4.2, 1.8.1.4), no gene assigned.
- FAD + Glutaryl-CoA mitochondria + H+ -> Crotonoyl-CoA + CO2 + FADH2 in the mitochondrion. Glutaryl-CoA dehydrogenase (mitochondria) (EC 1.3.8.6, 1.3.99.7), no gene assigned.
- Crotonoyl-CoA + H2O <-> (R)-3-Hydroxybutyryl-CoA in the mitochondrion. 3-hydroxybutyryl-CoA dehydratase, mitochondrial (EC 4.2.1.55), no gene assigned.
- (S)-3-Hydroxybutanoyl-CoA <-> Crotonoyl-CoA + H2O in the mitochondrion. 3-Hydroxybutanoyl-CoA hydro-lyase, mitochondria (EC 4.2.1.150, 4.2.1.17, 4.2.1.55), no gene assigned.
- 3,4-Dihydroxy-L-phenylalanine + H+ -> CO2 + Dopamine in the cytoplasm. 3-Hydroxy-L-tyrosine carboxy-lyase (EC 4.1.1.28), no gene assigned.
- Dopamine + H2O + O2 -> 3,4-Dihydroxyphenylacetaldehyde + Hydrogen peroxide + Ammonium in the cytoplasm. 4-(2-Aminoethyl)-1,2-benzenediol:oxygen oxidoreductase(deaminating)(flavin-containing) (EC 1.4.3.21, 1.4.3.4, 1.4.9.2), no gene assigned.
- 3,4-Dihydroxyphenylacetaldehyde + H2O + NAD+ -> 3-4-Dihydroxyphenylacetate + 2 H+ + NADH in the cytoplasm. 34DHPLACOX, no gene assigned.
- 3-4-Dihydroxyphenylacetate + S-Adenosyl-L-methionine -> S-Adenosyl-L-homocysteine + H+ + Homovanillate in the cytoplasm. 3,4-Dihydroxyphenylacetate:amet O-methyltransferase (EC 2.1.1.6), no gene assigned.
- S-Adenosyl-L-homocysteine + H2O <-> Adenosine + hcys-L in the cytoplasm. AHC, no gene assigned.
- Adenosine + H+ + H2O -> Inosine + Ammonium in the cytoplasm. Adenosine deaminase (EC 3.5.4.4), no gene assigned.
- Inosine + Phosphate <-> Hypoxanthine + Alpha-D-Ribose 1-phosphate in the cytoplasm. Purine-nucleoside phosphorylase (Inosine) (EC 2.4.2.1, 2.4.2.15), no gene assigned.
- Hypoxanthine + 5-Phospho-alpha-D-ribose 1-diphosphate -> IMP C10H11N4O8P + Diphosphate in the cytoplasm. Hypoxanthine phosphoribosyltransferase (Hypoxanthine) (EC 2.4.2.8), no gene assigned.
- asp-L + GTP C10H12N5O14P3 + IMP C10H11N4O8P -> N6-(1,2-Dicarboxyethyl)-AMP + GDP C10H12N5O11P2 + 2 H+ + Phosphate in the cytoplasm. Adenylosuccinate synthase (EC 6.3.4.4), no gene assigned.
- N6-(1,2-Dicarboxyethyl)-AMP -> AMP C10H12N5O7P + Fumarate in the cytoplasm. ADSL1, no gene assigned.
- N(omega)-(L-Arginino)succinate <-> arg-L + Fumarate in the cytoplasm. Argininosuccinate lyase (EC 4.3.2.1), no gene assigned.
- arg-L + H2O -> Ornithine + Urea CH4N2O in the cytoplasm. Arginase (EC 3.5.3.1), no gene assigned.
- arg-L + Glycine <-> Guanidinoacetate + Ornithine in the cytoplasm. Glycine amidinotransferase (c) (EC 2.1.4.1), no gene assigned.
- S-Adenosyl-L-methionine + Guanidinoacetate <-> S-Adenosyl-L-homocysteine + Creatine cytosol + H+ in the cytoplasm. Guanidinoacetate N-methyltransferase (c) (EC 2.1.1.2), no gene assigned.
- ATP C10H12N5O13P3 + Creatine cytosol <-> ADP C10H12N5O10P2 + Phosphocreatine in the cytoplasm. ATP Creatine kinase (c) (EC 2.7.3.2), no gene assigned.
- H+ + Ornithine -> CO2 + Putrescine in the cytoplasm. Ornithine Decarboxylase (EC 4.1.1.17), no gene assigned.
- H2O + O2 + Putrescine -> 4-Aminobutanal + Hydrogen peroxide + Ammonium in the cytoplasm. Putrescine:oxygen oxidoreductase (deaminating) (EC 1.4.3.10, 1.4.3.22, 1.4.3.6), no gene assigned.
- 4-Aminobutanal + H2O + NAD+ -> 4-Aminobutanoate + 2 H+ + NADH in the cytoplasm. Aminobutyraldehyde dehydrogenase (EC 1.2.1.-, 1.2.1.19, 1.2.1.3), no gene assigned.
- S-Adenosylmethioninamine + Putrescine -> 5-Methylthioadenosine + H+ + Spermidine in the cytoplasm. Spermidine synthase (EC 2.5.1.16), no gene assigned.
- 5-Methylthioadenosine + Phosphate -> 5-Methylthio-5-deoxy-D-ribose 1-phosphate + Adenine in the cytoplasm. 5  methylthioadenosine phosphorylase (EC 2.4.2.28), no gene assigned.
- Adenine + 5-Phospho-alpha-D-ribose 1-diphosphate -> AMP C10H12N5O7P + Diphosphate in the cytoplasm. Adenine phosphoribosyltransferase (EC 2.4.2.7, 2.4.2.8), no gene assigned.
- Adenosine + Phosphate <-> Adenine + Alpha-D-Ribose 1-phosphate in the cytoplasm. Purine-nucleoside phosphorylase (Adenosine) (EC 2.4.2.1), no gene assigned.
- dad-2 + Phosphate <-> 2-Deoxy-D-ribose 1-phosphate + Adenine in the cytoplasm. Purine-nucleoside phosphorylase (Deoxyadenosine) (EC 2.4.2.1), no gene assigned.
- 2-Deoxy-D-ribose 1-phosphate + H2O -> Deoxyribose C5H10O4 + Phosphate in the cytoplasm. 2-deoxy-D-ribose 1-phosphate phosphorylase, no gene assigned.
- Deoxyuridine + Phosphate <-> 2-Deoxy-D-ribose 1-phosphate + Uracil in the cytoplasm. Deoxyuridine phosphorylase (EC 2.4.2.1, 2.4.2.2, 2.4.2.3), no gene assigned.
- Deoxyguanosine + Phosphate <-> 2-Deoxy-D-ribose 1-phosphate + Guanine in the cytoplasm. Purine-nucleoside phosphorylase (Deoxyguanosine) (EC 2.4.2.1, 2.4.2.4), no gene assigned.
- Deoxyinosine + Phosphate <-> 2-Deoxy-D-ribose 1-phosphate + Hypoxanthine in the cytoplasm. Purine-nucleoside phosphorylase (Deoxyinosine) (EC 2.4.2.1, 2.4.2.4), no gene assigned.
- Phosphate + Thymidine C10H14N2O5 <-> 2-Deoxy-D-ribose 1-phosphate + Thymine C5H6N2O2 in the cytoplasm. Thymidine phosphorylase (EC 2.4.2.2, 2.4.2.4), no gene assigned.
- 5,6-Dihydrothymine + NADP+ <-> H+ + NADPH + Thymine C5H6N2O2 in the cytoplasm. Dihydrothymin dehydrogenase (NADP) (EC 1.3.1.2), no gene assigned.
- Guanine + H+ + H2O -> Ammonium + Xanthine in the cytoplasm. Guanine deaminase (EC 3.5.4.3), no gene assigned.
- Phosphate + Xanthosine <-> Alpha-D-Ribose 1-phosphate + Xanthine in the cytoplasm. Purine-nucleoside phosphorylase (Xanthosine) (EC 2.4.2.-, 2.4.2.1), no gene assigned.
- H+ + Nicotinate + Alpha-D-Ribose 1-phosphate -> Nicotinate D-ribonucleoside + Phosphate in the cytoplasm. Nucleotide phosphatase (EC 2.4.2.1), no gene assigned.
- ATP C10H12N5O13P3 + Nicotinate D-ribonucleoside -> ADP C10H12N5O10P2 + H+ + Nicotinate D-ribonucleotide in the cytoplasm. Nicotinate D-ribonucleotide synthase (ATP) (EC 2.7.1.173), no gene assigned.
- ATP C10H12N5O13P3 + H+ + Nicotinate D-ribonucleotide -> Deamino-NAD+ + Diphosphate in the cytoplasm. NNAT, no gene assigned.
- Deamino-NAD+ + H2O -> AMP C10H12N5O7P + 2 H+ + Nicotinate D-ribonucleotide in the cytoplasm. Deamino-NAD+ nucleotidohydrolase (EC 3.6.1.22, 3.6.1.9), no gene assigned.
- ATP C10H12N5O13P3 + H+ + Nicotinate D-ribonucleotide <-> Deamino-NAD+ + Diphosphate in the cytoplasm. Nicotinate-nucleotide adenylyltransferase (EC 2.7.7.1, 2.7.7.18), no gene assigned.
- ATP C10H12N5O13P3 + Deamino-NAD+ + gln-L + H2O -> AMP C10H12N5O7P + glu-L + H+ + NAD+ + Diphosphate in the cytoplasm. Nicotinate-mononucleotide adenylyltransferase (EC 6.3.5.1), no gene assigned.
- 2-Oxoglutarate + ala-L <-> glu-L + Pyruvate in the cytoplasm. L-alanine transaminase (EC 2.6.1.2), no gene assigned.
- 2-Oxoglutarate + asp-L <-> glu-L + Oxaloacetate in the cytoplasm. Aspartate transaminase (EC 2.6.1.1), no gene assigned.
- 2-Oxoglutarate + cys-L <-> glu-L + Mercaptopyruvate in the cytoplasm. Cysteine transaminase (EC 2.6.1.1, 2.6.1.3), no gene assigned.
- 4 ATP C10H12N5O13P3 + 4 glu-L + 5,6,7,8-Tetrahydrofolate -> Pentaglutamyl folate (THF) + 4 ADP C10H12N5O10P2 + 4 H+ + 4 Phosphate in the cytoplasm. Folylpolyglutamate synthetase, no gene assigned.
- Pentaglutamyl folate (THF) + ATP C10H12N5O13P3 + glu-L -> Hexaglutamyl folate (THF) + ADP C10H12N5O10P2 + H+ + Phosphate in the cytoplasm. Folylpolyglutamate synthetase, no gene assigned.
- Hexaglutamyl folate (THF) + ATP C10H12N5O13P3 + glu-L -> Heptaglutamyl folate (THF) + ADP C10H12N5O10P2 + H+ + Phosphate in the cytoplasm. Folylpolyglutamate synthetase, no gene assigned.
- 4 ATP C10H12N5O13P3 + 7,8-Dihydrofolate + 4 glu-L -> Pentaglutamyl folate (DHF) + 4 ADP C10H12N5O10P2 + 4 H+ + 4 Phosphate in the cytoplasm. Folylpolyglutamate synthetase (DHF), no gene assigned.
- Pentaglutamyl folate (DHF) + ATP C10H12N5O13P3 + glu-L -> Haxglutamyl folate (DHF) + ADP C10H12N5O10P2 + H+ + Phosphate in the cytoplasm. Folylpolyglutamate  synthetase (DHF), no gene assigned.
- Haxglutamyl folate (DHF) + ATP C10H12N5O13P3 + glu-L -> Heptaglutamyl folate (DHF) + ADP C10H12N5O10P2 + H+ + Phosphate in the cytoplasm. Folylpolyglutamate synthetase (DHF), no gene assigned.
- 10-Formyltetrahydrofolate + 4 ATP C10H12N5O13P3 + 4 glu-L -> 10-formyltetrahydrofolate-[Glu](5) + 4 ADP C10H12N5O10P2 + 4 H+ + 4 Phosphate in the cytoplasm. Folylpolyglutamate synthetase (10fthf), no gene assigned.
- 10-formyltetrahydrofolate-[Glu](5) + ATP C10H12N5O13P3 + glu-L -> 10-formyltetrahydrofolate-[Glu](6) + ADP C10H12N5O10P2 + H+ + Phosphate in the cytoplasm. Folylpolyglutamate synthetase (10fthf), no gene assigned.
- 10-formyltetrahydrofolate-[Glu](6) + ATP C10H12N5O13P3 + glu-L -> 10-formyltetrahydrofolate-[Glu](7) + ADP C10H12N5O10P2 + H+ + Phosphate in the cytoplasm. Folylpolyglutamate synthetase (10fthf), no gene assigned.
- glu-L + Leukotriene E4 cytosol <-> H2O + Leukotriene F4 cytosol in the cytoplasm. Gamma-glutamyltransferase (EC 2.3.2.-), no gene assigned.
- H2O + Leukotriene C4 ER <-> Glycine + Leukotriene F4 cytosol in the cytoplasm. Leukotriene C4 carboxypeptidase, no gene assigned.
- ser-L + 5,6,7,8-Tetrahydrofolate <-> Glycine + H2O + 5,10-Methylenetetrahydrofolate in the cytoplasm. Glycine hydroxymethyltransferase, reversible (EC 2.1.2.1), no gene assigned.
- S-Adenosyl-L-methionine + Glycine -> S-Adenosyl-L-homocysteine + H+ + Sarcosine C3H7NO2 in the cytoplasm. Glycine N-methyltransferase (EC 2.1.1.156, 2.1.1.162, 2.1.1.20), no gene assigned.
- ATP C10H12N5O13P3 + Gamma-L-Glutamyl-L-cysteine + Glycine -> ADP C10H12N5O10P2 + Reduced glutathione + H+ + Phosphate in the cytoplasm. Glutathione synthetase (EC 6.3.2.3), no gene assigned.
- Formaldehyde + Reduced glutathione + NAD+ <-> S-Formylglutathione + H+ + NADH in the cytoplasm. Formaldehyde dehydrogenase (EC 1.1.1.284, 1.2.1.1), no gene assigned.
- S-Formylglutathione + H2O <-> Formate + Reduced glutathione + H+ in the cytoplasm. SFGTH, no gene assigned.
- ATP C10H12N5O13P3 + Formate + 5,6,7,8-Tetrahydrofolate -> 10-Formyltetrahydrofolate + ADP C10H12N5O10P2 + Phosphate in the cytoplasm. FTHFL, no gene assigned.
- 10-Formyltetrahydrofolate + 5-Amino-1-(5-Phospho-D-ribosyl)imidazole-4-carboxamide <-> 5-Formamido-1-(5-phospho-D-ribosyl)imidazole-4-carboxamide + 5,6,7,8-Tetrahydrofolate in the cytoplasm. Phosphoribosylaminoimidazolecarboxamide formyltransferase (EC 2.1.2.3), no gene assigned.
- H2O + IMP C10H11N4O8P <-> 5-Formamido-1-(5-phospho-D-ribosyl)imidazole-4-carboxamide in the cytoplasm. IMP cyclohydrolase (EC 2.1.2.3, 3.5.4.10), no gene assigned.
- 7,8-Dihydrofolate + H+ + NADPH <-> NADP+ + 5,6,7,8-Tetrahydrofolate in the cytoplasm. Dihydrofolate reductase (EC 1.5.1.3), no gene assigned.
- 10-Formyltetrahydrofolate + N1-(5-Phospho-D-ribosyl)glycinamide <-> N2-Formyl-N1-(5-phospho-D-ribosyl)glycinamide + H+ + 5,6,7,8-Tetrahydrofolate in the cytoplasm. Phosphoribosylglycinamide formyltransferase (EC 2.1.2.2), no gene assigned.
- ATP C10H12N5O13P3 + N2-Formyl-N1-(5-phospho-D-ribosyl)glycinamide + gln-L + H2O -> ADP C10H12N5O10P2 + 2-(Formamido)-N1-(5-phospho-D-ribosyl)acetamidine + glu-L + H+ + Phosphate in the cytoplasm. Phosphoribosylformylglycinamidine synthase (EC 6.3.5.3), no gene assigned.
- ATP C10H12N5O13P3 + 2-(Formamido)-N1-(5-phospho-D-ribosyl)acetamidine -> ADP C10H12N5O10P2 + 5-amino-1-(5-phospho-D-ribosyl)imidazole + 2 H+ + Phosphate in the cytoplasm. Phosphoribosylaminoimidazole synthase (EC 6.3.3.1), no gene assigned.
- 5-amino-1-(5-phospho-D-ribosyl)imidazole + CO2 <-> 5-amino-1-(5-phospho-D-ribosyl)imidazole-4-carboxylate + H+ in the cytoplasm. Phosphoribosylaminoimidazole carboxylase (EC 4.1.1.21), no gene assigned.
- 5-amino-1-(5-phospho-D-ribosyl)imidazole-4-carboxylate + asp-L + ATP C10H12N5O13P3 <-> (S)-2-[5-Amino-1-(5-phospho-D-ribosyl)imidazole-4-carboxamido]succinate + ADP C10H12N5O10P2 + H+ + Phosphate in the cytoplasm. PRASCS, no gene assigned.
- (S)-2-[5-Amino-1-(5-phospho-D-ribosyl)imidazole-4-carboxamido]succinate -> 5-Amino-1-(5-Phospho-D-ribosyl)imidazole-4-carboxamide + Fumarate in the cytoplasm. ADSL2, no gene assigned.
- Fumarate + H2O <-> mal-L in the cytoplasm. Fumarase (EC 4.2.1.2), no gene assigned.
- mal-L + NAD+ <-> H+ + NADH + Oxaloacetate in the cytoplasm. Malate dehydrogenase (EC 1.1.1.299, 1.1.1.37), no gene assigned.
- GTP C10H12N5O14P3 + Oxaloacetate -> CO2 + GDP C10H12N5O11P2 + Phosphoenolpyruvate in the cytoplasm. PEPCK, no gene assigned.
- N-Acetyl-D-mannosamine 6-phosphate + H2O + Phosphoenolpyruvate -> N-Acetylneuraminate 9-phosphate + Phosphate in the cytoplasm. N-Acetylneuraminate 9-phosphate pyruvate-lyase (pyruvate-phosphorylating) (EC 2.5.1.57), no gene assigned.
- N-Acetylneuraminate 9-phosphate + H2O -> N-Acetylneuraminate + Phosphate in the cytoplasm. N-Acetylneuraminate 9-phosphate phosphohydrolase (EC 3.1.3.29), no gene assigned.
- N-Acetylneuraminate <-> N-Acetyl-D-mannosamine + Pyruvate in the cytoplasm. ACNMLr, no gene assigned.
- N-Acetyl-D-glucosamine <-> N-Acetyl-D-mannosamine in the cytoplasm. N-acetylglucosamine 2-epimerase (EC 5.1.3.8), no gene assigned.
- N-Acetyl-D-mannosamine + ATP C10H12N5O13P3 -> N-Acetyl-D-mannosamine 6-phosphate + ADP C10H12N5O10P2 + H+ in the cytoplasm. N-acetyl-D-mannosamine kinase (EC 2.7.1.60), no gene assigned.
- lac-L + NAD+ <-> H+ + NADH + Pyruvate in the cytoplasm. L-lactate dehydrogenase (EC 1.1.1.27), no gene assigned.
- N-Acetylneuraminate + CTP C9H12N3O14P3 -> CMP-N-acetylneuraminate + Diphosphate in the cytoplasm. CMPSAS, no gene assigned.
- H2O + D-Mannose 6-phosphate + Phosphoenolpyruvate -> 2-keto-3-deoxy-D-glycero-D-galactononic acid 9-phosphate + Phosphate in the cytoplasm. N-Acetylneuraminate 9-phosphate pyruvate-lyase (pyruvate-phosphorylating), no gene assigned.
- H2O + 2-keto-3-deoxy-D-glycero-D-galactononic acid 9-phosphate -> 2-keto-3-deoxy-D-glycero-D-galactononic acid + Phosphate in the cytoplasm. 2-keto-3deoxy-D-glycero-D-galactononic acid phosphohydrolase, no gene assigned.
- D-Glycerate 2-phosphate <-> H2O + Phosphoenolpyruvate in the cytoplasm. Enolase (EC 4.2.1.11), no gene assigned.
- ADP C10H12N5O10P2 + H+ + Phosphoenolpyruvate -> ATP C10H12N5O13P3 + Pyruvate in the cytoplasm. Pyruvate kinase (EC 2.7.1.40), no gene assigned.
- mal-L + NADP+ -> CO2 + NADPH + Pyruvate in the cytoplasm. Malic enzyme (NADP) (EC 1.1.1.40), no gene assigned.
- ATP C10H12N5O13P3 + glu-L + Ammonium -> ADP C10H12N5O10P2 + gln-L + H+ + Phosphate in the cytoplasm. Glutamine synthetase (EC 6.3.1.2), no gene assigned.
- asp-L + ATP C10H12N5O13P3 + gln-L + H2O -> AMP C10H12N5O7P + asn-L + glu-L + H+ + Diphosphate in the cytoplasm. Asparagine synthase (glutamine-hydrolysing) (EC 6.3.5.4), no gene assigned.
- 0.396559 ala-L + 0.0114991 Lysophosphatidic acid (homo sapiens) + 0.0486641 AMP C10H12N5O7P + 0.325725 arg-L + 0.215408 asn-L + 0.282759 asp-L + 25.1735 ATP C10H12N5O13P3 + 0.020931 Chsterol c + 0.0423732 CMP C9H12N3O8P + 0.127154 cys-L + 0.0036682 Diacylglycerol (homo sapiens) + 0.0214953 DAMP C10H12N5O6P + 0.0149374 DCMP C9H12N3O7P + 0.0149374 DGMP C10H12N5O7P + 0.0214953 DTMP C10H13N2O8P + 0.280437 gln-L + 0.424429 glu-L + 0.366948 Glycine + 0.528028 Glycogen, structure 2 (glycogenin-1,6-{7[1,4-Glc], 4[1,4-Glc]}) + 0.0437109 GMP C10H12N5O8P + 25.1735 H2O + 0.00485078 Hexadecanoate (n-C16:0) + 0.00122229 Hexadecenoate (n-C16:1) + 0.153863 his-L + 0.259535 ile-L + 0.580614 leu-L + 0.351852 lys-L + 0.126574 met-L + 0.00473671 Octadecanoate (n-C18:0) + 0.00385312 Octadecenoate (n-C18:1) + 0.00374169 Phosphatidylinositol (homo sapiens) + 0.0315271 Phosphatidylcholine (homo sapiens) + 0.0211071 Phosphatidylethanolamine (homo sapiens) + 0.00891802 Phosphatidylglycerol (homo sapiens) + 0.214247 phe-L + 0.346627 pro-L + 0.00102465 Phosphatidylserine (homo sapiens) + 0.476684 ser-L + 0.00704971 Sphingomyelin (homo sapiens) + 0.00274244 Triacylglycerol (homo sapiens) + 0.303661 thr-L + 0.0696737 trp-L + 0.00136164 Tetradecanoate (n-C14:0) + 0.156185 tyr-L + 0.0460248 UMP C9H11N2O9P + 0.347207 val-L -> 25.1735 ADP C10H12N5O10P2 + 25.1735 H+ + 25.1735 Phosphate in the cytoplasm. biomass_mac, no gene assigned.
- ATP C10H12N5O13P3 + cys-L + glu-L -> ADP C10H12N5O10P2 + Gamma-L-Glutamyl-L-cysteine + H+ + Phosphate in the cytoplasm. Gamma-glutamylcysteine synthetase (EC 6.3.2.2), no gene assigned.
- 2-Oxoglutarate + ile-L <-> (S)-3-Methyl-2-oxopentanoate + glu-L in the cytoplasm. Isoleucine transaminase (EC 2.6.1.42), no gene assigned.
- L-Cysteate + 2-Oxoglutarate <-> 3-Sulfopyruvate + glu-L in the cytoplasm. L-Cysteate:2-oxoglutarate aminotransferase (EC 2.6.1.1), no gene assigned.
- NAD+ + sl-L <-> 3-Sulfopyruvate + H+ + NADH in the cytoplasm. L-sulfolactate dehydrogenase (NAD+) (EC 1.1.1.310), no gene assigned.
- 2-Oxoglutarate + leu-L <-> 4-Methyl-2-oxopentanoate + glu-L in the cytoplasm. Leucine transaminase (EC 2.6.1.42, 2.6.1.6, 2.6.1.67), no gene assigned.
- 2-Oxoglutarate + phe-L <-> glu-L + Phenylpyruvate in the cytoplasm. Phenylalanine transaminase (EC 2.6.1.1, 2.6.1.5, 2.6.1.57), no gene assigned.
- 3-Phosphohydroxypyruvate + glu-L -> 2-Oxoglutarate + pser-L in the cytoplasm. Phosphoserine transaminase (EC 2.6.1.52), no gene assigned.
- 3-Sulfino-L-alanine + 2-Oxoglutarate + H+ -> 3-Sulfinopyruvate + glu-L in the cytoplasm. 3-sulfino-alanine transaminase (irreversible) (EC 2.6.1.1), no gene assigned.
- 2-Oxoglutarate + tyr-L <-> 3-(4-Hydroxyphenyl)pyruvate + glu-L in the cytoplasm. Tyrosine transaminase (EC 2.6.1.1, 2.6.1.5, 2.6.1.57), no gene assigned.
- 2-Oxoglutarate + val-L <-> 3-Methyl-2-oxobutanoate + glu-L in the cytoplasm. Valine transaminase (EC 2.6.1.42, 2.6.1.6), no gene assigned.
- 4-Trimethylammoniobutanoate + 2-Oxoglutarate + O2 -> CO2 + L-Carnitine + Succinate in the cytoplasm. 4-Trimethylammoniobutanoate,2-oxoglutarate:oxygen oxidoreductase (3-hydroxylating) (EC 1.14.11.1), no gene assigned.
- Adrenyl coenzyme A + L-Carnitine -> Adrenyl carnitine + CoA in the cytoplasm. Carnitine O-palmitoyltransferase, no gene assigned.
- Arachidyl coenzyme A + L-Carnitine -> Arachidyl carnitine + CoA in the cytoplasm. Carnitine transferase, no gene assigned.
- L-Carnitine + Palmitoyl-CoA (n-C16:0CoA) -> CoA + L-Palmitoylcarnitine in the cytoplasm. Carnitine O-palmitoyltransferase (EC 2.3.1.21), no gene assigned.
- L-Carnitine + Hexadecenoyl-CoA (n-C16:1CoA) -> CoA + Hexadecenoyl carnitine in the cytoplasm. Carnitine O-palmitoyltransferase, no gene assigned.
- L-Carnitine + Trans-Hexadec-2-enoyl-CoA -> CoA + Trans-Hexadec-2-enoyl carnitine in the cytoplasm. Carnitine O-palmitoyltransferase, no gene assigned.
- L-Carnitine + Stearoyl-CoA (n-C18:0CoA) -> CoA + Stearoylcarnitine in the cytoplasm. Carnitine O-stearoyl transferase, no gene assigned.
- L-Carnitine + Octadecenoyl-CoA (n-C18:1CoA) -> CoA + Octadecenoyl carnitine in the cytoplasm. Carnitine octadecenoyl transferase, no gene assigned.
- C20:4-CoA + L-Carnitine -> C20:4 carnitine + CoA in the cytoplasm. Carnitine C20:4 transferase, no gene assigned.
- Cervonyl coenzyme A + L-Carnitine -> Cervonyl carnitine + CoA in the cytoplasm. Carnitine C22:6 transferase, no gene assigned.
- Clupanodonyl CoA + L-Carnitine -> Clupanodonyl carnitine + CoA in the cytoplasm. Carnitine O-palmitoyltransferase, no gene assigned.
- Acetyl-CoA + L-Carnitine -> O Acetylcarnitine C9H17NO4 + CoA in the cytoplasm. CSNAT, no gene assigned.
- Acetyl-CoA + L-Carnitine <-> O Acetylcarnitine C9H17NO4 + CoA in the cytoplasm. Carnitine O acetyltransferase (EC 2.3.1.7), no gene assigned.
- L-Carnitine + Docosa-4,7,10,13,16-pentaenoyl coenzyme A -> CoA + Docosa-4,7,10,13,16-pentaenoyl carnitine in the cytoplasm. Carnitine O-palmitoyltransferase, no gene assigned.
- L-Carnitine + Dihomo-gamma-linolenyl coenzyme A -> CoA + Dihomo-gamma-linolenyl carnitine in the cytoplasm. Carnitine O-palmitoyltransferase, no gene assigned.
- L-Carnitine + 2,6 dimethylheptanoyl-CoA <-> CoA + 2,6 dimethylheptanoyl carnitine in the cytoplasm. Carnitine fatty-acyl transferase, no gene assigned.
- L-Carnitine + Eicosatetranoyl coenzyme A -> CoA + Eicosatetranoyl carnitine in the cytoplasm. Carnitine O-palmitoyltransferase, no gene assigned.
- L-Carnitine + Trans-Octadec-2-enoyl-CoA -> CoA + Elaidic carnitine in the cytoplasm. Carnitine O-palmitoyltransferase, no gene assigned.
- L-Carnitine + Hexacosanoyl CoA n C260CoA C47H82N7O17P3S -> CoA + Hexacosanoyl carnitine in the cytoplasm. Carnitine O-palmitoyltransferase, no gene assigned.
- L-Carnitine + Heptadecanoyl coa -> CoA + Heptadecanoyl carnitine in the cytoplasm. Carnitine fatty-acyl transferase, no gene assigned.
- L-Carnitine + Lignocericyl coenzyme A -> CoA + Lignoceryl carnitine in the cytoplasm. Carnitine O-palmitoyltransferase, no gene assigned.
- L-Carnitine + Linoelaidyl coenzyme A -> CoA + Linoelaidyl carnitine in the cytoplasm. Carnitine O-palmitoyltransferase, no gene assigned.
- L-Carnitine + Linoleic coenzyme A -> CoA + Linoleyl carnitine in the cytoplasm. Carnitine O-palmitoyltransferase, no gene assigned.
- L-Carnitine + Alpha-Linolenoyl-CoA -> CoA + Alpha-linolenyl carnitine in the cytoplasm. Carnitine O-palmitoyltransferase, no gene assigned.
- L-Carnitine + Gamma-linolenoyl-CoA -> CoA + Gamma-linolenyl carnitine in the cytoplasm. Carnitine O-palmitoyltransferase, no gene assigned.
- L-Carnitine + Nervonyl coenzyme A -> CoA + Nervonyl carnitine in the cytoplasm. Carnitine O-palmitoyltransferase, no gene assigned.
- L-Carnitine + Pentadecanoyl Coenzyme A -> CoA + Pendtadenoyl carnitine in the cytoplasm. Carnitine fatty-acyl transferase, no gene assigned.
- Rtotal2coa c + L-Carnitine -> Rtotal2crn c + CoA in the cytoplasm. Carnitine fatty-acyl transferase, no gene assigned.
- Rtotal3coa c + L-Carnitine -> Rtotal3crn c + CoA in the cytoplasm. Carnitine fatty-acyl transferase, no gene assigned.
- Rtotalcoa c + L-Carnitine -> Rtotalcrn c + CoA in the cytoplasm. Carnitine fatty-acyl transferase, no gene assigned.
- L-Carnitine + Stearidonyl coenzyme A -> CoA + Stearidonyl carnitine in the cytoplasm. Carnitine O-palmitoyltransferase, no gene assigned.
- L-Carnitine + Tetracosapentaenoyl coenzyme A, n-3 -> CoA + Tetracosapentaenoyl carnitine in the cytoplasm. Carnitine O-palmitoyltransferase, no gene assigned.
- L-Carnitine + Tetracosapentaenoyl coenzyme A, n-6 -> CoA + Tetracosapentaenoyl carnitine in the cytoplasm. Carnitine O-palmitoyltransferase, no gene assigned.
- L-Carnitine + Tetracosatetraenoyl coenzyme A -> CoA + Tetracosatetraenoyl carnitine in the cytoplasm. Carnitine O-palmitoyltransferase, no gene assigned.
- L-Carnitine + Timnodonyl coenzyme A -> CoA + Timnodonyl carnitine in the cytoplasm. Carnitine O-palmitoyltransferase, no gene assigned.
- L-Carnitine + Tetradecanoyl-CoA (n-C14:0CoA) -> CoA + Tetradecanoyl carnitine in the cytoplasm. Carnitine O-palmitoyltransferase, no gene assigned.
- L-Carnitine + Vaccenyl coenzyme A -> CoA + Vaccenyl carnitine in the cytoplasm. Carnitine O-palmitoyltransferase, no gene assigned.
- 2-Oxoglutarate + L erythro 4 Hydroxyglutamate C5H8NO5 -> 4 Hydroxy 2 oxoglutarate C5H4O6 + glu-L in the cytoplasm. L erythro 4 Hydroxyglutamate2 oxoglutarate aminotransferase (EC 2.6.1.23), no gene assigned.
- L Kynurenine C10H12N2O3 + 2-Oxoglutarate -> 4-(2-Aminophenyl)-2,4-dioxobutanoate + glu-L in the cytoplasm. L-Kynurenine:2-oxoglutarate aminotransferase (EC 2.6.1.7), no gene assigned.
- 2-Oxoglutarate + O2 + Procollagen L-lysine -> CO2 + Procollagen 5-hydroxy-L-lysine + Succinate in the cytoplasm. Procollagen-lysine 1, 2-oxoglutarate 5-dioxygenase (EC 1.14.11.4), no gene assigned.
- 2-Oxoglutarate + O2 + N6,N6,N6-Trimethyl-L-lysine -> 3-Hydroxy-N6,N6,N6-trimethyl-L-lysine + CO2 + Succinate in the cytoplasm. Trimethyllysine dioxygenase (EC 1.14.11.8), no gene assigned.
- 3-Hydroxy-N6,N6,N6-trimethyl-L-lysine + H+ -> 4-Trimethylammoniobutanal + Glycine in the cytoplasm. Glycine hydroxymethyltransferase (EC 4.1.2.-), no gene assigned.
- 4-Trimethylammoniobutanal + H2O + NAD+ -> 4-Trimethylammoniobutanoate + 2 H+ + NADH in the cytoplasm. 4-trimethylaminobutyraldehyde dehydrogenase (EC 1.2.1.47), no gene assigned.
- H2O + Leukotriene D4 ER <-> Glycine + Leukotriene E4 cytosol in the cytoplasm. Leukotriene D4 dipeptidase (EC 3.4.14.6), no gene assigned.
- ATP C10H12N5O13P3 + Glycine + 5-Phospho-beta-D-ribosylamine <-> ADP C10H12N5O10P2 + N1-(5-Phospho-D-ribosyl)glycinamide + H+ + Phosphate in the cytoplasm. Phosphoribosylglycinamide synthase (EC 6.3.4.13), no gene assigned.
- H2O + pser-L -> Phosphate + ser-L in the cytoplasm. Phosphoserine phosphatase (L-serine) (EC 3.1.3.3), no gene assigned.
- hcys-L + ser-L -> cyst-L + H2O in the cytoplasm. Cystathionine beta synthase (EC 4.2.1.22), no gene assigned.
- cyst-L + H2O -> 2-Oxobutanoate + cys-L + Ammonium in the cytoplasm. Cystathionine g lyase (EC 4.4.1.1), no gene assigned.
- cys-L + 3-Mercaptolactate + NAD+ -> H+ + 3-mercaptolactate-cysteine disulfide + NADH in the cytoplasm. 3-mercaptolactate:cysteine reductase, no gene assigned.
- D-4'-Phosphopantothenate + ATP C10H12N5O13P3 + cys-L -> N-((R)-4-Phosphopantothenoyl)-L-cysteine + AMP C10H12N5O7P + H+ + Diphosphate in the cytoplasm. 4'-Phosphopantothenate:L-cysteine ligase (EC 6.3.2, 6.3.2.5), no gene assigned.
- N-((R)-4-Phosphopantothenoyl)-L-cysteine + H+ -> CO2 + Pantetheine 4'-phosphate in the cytoplasm. Phosphopantothenoylcysteine decarboxylase (EC 4.1.1.36), no gene assigned.
- H2O + Pantetheine 4'-phosphate -> Phosphate + Pantetheine in the cytoplasm. Phosphatase (pan4p) (EC 3.1.3.-), no gene assigned.
- H2O + Pantetheine -> Cysteamine C2H8NS + (R)-Pantothenate in the cytoplasm. Hydrolase Class   RXN R02973 (EC 3.5.1.92), no gene assigned.
- Cysteamine C2H8NS + O2 -> 2 H+ + Hypotaurine; 2-Aminoethanesulfinic acid in the cytoplasm. Cysteamine oxygenase (EC 1.13.11.19), no gene assigned.
- 2 H+ + 2 Hypotaurine; 2-Aminoethanesulfinic acid + O2 -> 2 Taurine C2H7NO3S in the cytoplasm. Hypotaurine oxidase, no gene assigned.
- ATP C10H12N5O13P3 + (R)-Pantothenate -> D-4'-Phosphopantothenate + ADP C10H12N5O10P2 + H+ in the cytoplasm. Pantothenate kinase (EC 2.7.1.33), no gene assigned.
- ATP C10H12N5O13P3 + H+ + Pantetheine 4'-phosphate <-> Dephospho-CoA + Diphosphate in the cytoplasm. PTPAT, no gene assigned.
- ATP C10H12N5O13P3 + Dephospho-CoA -> ADP C10H12N5O10P2 + CoA + H+ in the cytoplasm. Dephospho-CoA kinase (EC 2.7.1.24), no gene assigned.
- Dephospho-CoA + H2O -> AMP C10H12N5O7P + 2 H+ + Pantetheine 4'-phosphate in the cytoplasm. Pyrophasphatase (dephospho-CoA) (EC 3.6.1.9), no gene assigned.
- Phosphatidylcholine (homo sapiens) + ser-L <-> Choline C5H14NO + Phosphatidylserine (homo sapiens) in the cytoplasm. Phosphatidylserine synthase homo sapiens, no gene assigned.
- ATP C10H12N5O13P3 + Choline C5H14NO -> ADP C10H12N5O10P2 + Choline phosphate C5H13NO4P + H+ in the cytoplasm. Choline kinase (EC 2.7.1.32), no gene assigned.
- Choline phosphate C5H13NO4P + H2O -> Choline C5H14NO + Phosphate in the cytoplasm. Choline phosphate phosphatase (EC 3.1.3.75), no gene assigned.
- Choline phosphate C5H13NO4P + CTP C9H12N3O14P3 + H+ -> CDPcholine C14H25N4O11P2 + Diphosphate in the cytoplasm. Choline phosphate cytididyltransferase (EC 2.7.7.15), no gene assigned.